EC 5.4.2.11: phosphoglycerate mutase (2,3-diphosphoglycerate-dependent) (BRENDA) (part 1 of 3)
Reaction: 2-phospho-D-glycerate = 3-phospho-D-glycerate
Class: Isomerases > Intramolecular transferases > Phosphotransferases (phosphomutases)
Synonyms: 2,3-bisphosphoglycerate-dependent PGAM, 2,3-bisphosphoglycerate-dependent phosphoglycerate mutase, B-type PGM, cofactor-dependent phosphoglycerate mutase, dPGAM, DPGM, dPGM-B, EntD, PGAM, PGAM1, PGAM2, PGM, phosphoglycerate mutase, phosphoglycerate mutase 1, phosphoglycerate mutase type B, Rv3214, ScPGM, SSO2236, Sts-1
BRENDA pathways: Entner Doudoroff pathway; glycolysis
KEGG pathways: Biosynthesis of secondary metabolites; Glycine, serine and threonine metabolism; Glycolysis / Gluconeogenesis; Methane metabolism; Microbial metabolism in diverse environments
MetaCyc pathways: 1-butanol autotrophic biosynthesis (engineered); Bifidobacterium shunt; Entner-Doudoroff pathway I; Entner-Doudoroff pathway III (semi-phosphorylative); Rubisco shunt; ethene biosynthesis V (engineered); formaldehyde assimilation I (serine pathway); gluconeogenesis I; gluconeogenesis II (Methanobacterium thermoautotrophicum); gluconeogenesis III; glycerol degradation to butanol; glycolysis I (from glucose 6-phosphate); glycolysis II (from fructose 6-phosphate); glycolysis III (from glucose); glycolysis IV; glycolysis V (Pyrococcus); heterolactic fermentation; photorespiration II; photosynthetic 3-hydroxybutanoate biosynthesis (engineered); superpathway of glucose and xylose degradation

Rose, Z.B. The enzymology of 2,3-bisphosphoglycerate (1980), Adv. Enzymol. Relat. Areas Mol. Biol., 51, 211-253.
Organisms: Gallus gallus, Homo sapiens, Oryctolagus cuniculus, Saccharomyces cerevisiae, Sus scrofa
Protein: pig [Sus scrofa]
Activators (+): 2,3-diphosphoglycerate [Homo sapiens, Saccharomyces cerevisiae, Oryctolagus cuniculus]

Ray, W.J.; Peck, E.J. Phosphomutases (1972), The Enzymes, 3rd Ed. (Boyer, P. D. , ed. ), 6, 407-477.
Organisms: Gallus gallus, Oryctolagus cuniculus, Saccharomyces cerevisiae, Sus scrofa
Protein: pig [Sus scrofa]
Thermal stability: 55-60 °C (neutral pH, presence of ammonium sulfate or 2,3-diphosphoglycerate, stable for several min) [Gallus gallus, Sus scrofa, Saccharomyces cerevisiae, Oryctolagus cuniculus]
Stability: unstable to 8 M urea [Saccharomyces cerevisiae, Oryctolagus cuniculus]

Grisolia, S. Phosphoglyceric acid mutases (1962), Methods Enzymol., 5, 236-242.
Organisms: Saccharomyces cerevisiae
Substrates and products: 3-Phosphoglycerate -> 2-Phosphoglycerate
Inhibitors (-): not Mg2+
pH optimum: 5.9; 9
Storage: -20°C

Rigden, D.J.; Alexeev, D.; Phillips, S.E.; Fothergill-Gilmore, L.A. The 2.3 A X-ray crystal structure of S. cerevisiae phosphoglycerate mutase (1998), J. Mol. Biol., 276, 449-459.
Organisms: Saccharomyces cerevisiae
Protein: GPM1 (P00950)
Natural substrates and products: 2-phospho-D-glycerate <=> 3-phospho-D-glycerate
Activators (+): 2,3-bisphosphoglycerate
Subunits: tetramer (identical subunits of 4 * 246 amino acids); tetramer (crystal structure)
Crystal structure: crystal structure; sitting drop method, equal volumes of protein solution at a concentration of 10 mg/ml and well solution are mixed, well solution contains 60 mM Tris-HCl, pH 8.65, 120 mM lithium sulfate and 22-24% polyethylene glycol 4000, protein solution contains 1 mM inositol hexakisphosphate, crystals diffract to 2.3 A resolution

Durany, N.; Joseph, J.; Cruz-Sanchez, F.F.; Carreras, J. Phosphoglycerate mutase, 2,3-bisphosphoglycerate phosphatase and creatine kinase activity and isoenzymes in human brain tumors (1997), Br. J. Cancer, 76, 1139-1149.
Organisms: Homo sapiens
Natural substrates and products: 3-Phosphoglycerate -> ? (glycolysis/gluconeogenesis)
Substrates and products: 3-Phosphoglycerate -> 2-Phosphoglycerate
Activators (+): 2,3-diphosphoglycerate
Specific activity: 0.5 µmol/min/mg (glioblastoma); 0.56 µmol/min/mg (anaplastic astrocytoma); 0.67 µmol/min/mg (meningioma); 0.7 µmol/min/mg (astrocytoma); 1.5 µmol/min/mg (brain, normal tissue)
Source tissue: brain (distribution in normal brain, astrocytomas, anaplastic astrocytomas, glioblastomas, meningiomas, no difference in subunit-type in normal and tumor brain cells); brain (regional distribution)

Durany, N.; Joseph, J.; Campo, E.; Molina, R.; Carreras, J. Phosphoglycerate mutase, 2,3-bisphosphoglycerate phosphatase and enolase activity and isoenzymes in lung, colon and liver carcinomas (1997), Br. J. Cancer, 75, 969-977.
Organisms: Homo sapiens
Source tissue: brain (in tumor cells the amount of EC 5.4.2.1 is decreased compared to normal cells); colon (adenocarcinoma, in tumor cells EC 5.4.2.1 is found in increased amounts compared to normal cells, in contrast to this a decrease occurs in brain tumor cells); liver (adenocarcinoma); lung (adenocarcinoma, squamous cell carcinoma, carcinoid, in tumor cells EC 5.4.2.1 is found in increased amounts compared to normal cells, in contrast to this a decrease occurs in brain tumor cells)

Price, R.M.; Nairn, J.; Price, N.C.; Fothergill-Gilmore, L.A. The reaction of phosphoglycerate mutase from Schizosaccharomyces pombe with diethylpyrocarbonate (1996), Biochem. Soc. Trans., 24, 324S.
Organisms: Schizosaccharomyces pombe
Substrates and products: 3-Phosphoglycerate -> 2-Phosphoglycerate
Activators (+): 2,3-diphosphoglycerate
Inhibitors (-): diethyldicarbonate

Durany, N.; Carreras, J. Distribution of phosphoglycerate mutase isozymes in rat, rabbit and human tissues (1996), Comp. Biochem. Physiol. B, 114, 217-223.
Organisms: Homo sapiens, Oryctolagus cuniculus, Rattus norvegicus
Protein: Orycytolagus cuniculus [Oryctolagus cuniculus]; Rattus norvegicus [Rattus norvegicus]
Source tissue: brain (distribution of BB-type MB-type and MM-type iszozymes) [Homo sapiens, Rattus norvegicus, Oryctolagus cuniculus]; colon (enzyme present in small amounts, distribution of BB-type MB-type and MM-type iszozymes) [Homo sapiens, Rattus norvegicus, Oryctolagus cuniculus]; erythrocyte (enzyme present in small amounts, distribution of BB-type MB-type and MM-type iszozymes) [Homo sapiens, Rattus norvegicus, Oryctolagus cuniculus]; kidney (distribution of BB-type MB-type and MM-type iszozymes) [Homo sapiens, Rattus norvegicus, Oryctolagus cuniculus]; liver (distribution of BB-type MB-type and MM-type iszozymes) [Homo sapiens, Rattus norvegicus, Oryctolagus cuniculus]; lung (enzyme present in small amounts, distribution of BB-type MB-type and MM-type iszozymes) [Homo sapiens, Rattus norvegicus, Oryctolagus cuniculus]; muscle (distribution of BB-type MB-type and MM-type isozymes) [Homo sapiens, Rattus norvegicus, Oryctolagus cuniculus]; small intestine (enzyme present in small amounts, distribution of BB-type MB-type and MM-type iszozymes) [Homo sapiens, Rattus norvegicus, Oryctolagus cuniculus]

Nairn, J.; Price, N.C.; Kelly, S.M.; Rigden, D.; Fothergill-Gilmore, L.A.; Krell, T. Phosphoglycerate mutase from Schizosaccharomyces pombe: development of an expression system and characterisation of three histidine mutants of the enzyme (1996), Biochim. Biophys. Acta, 1296, 69-75.
Organisms: Schizosaccharomyces pombe
Substrates and products: 3-Phosphoglycerate -> 2-Phosphoglycerate
Activators (+): 2,3-diphosphoglycerate
Specific activity: 210 µmol/min/mg (chromosomal enzyme); 218 µmol/min/mg (recombinant enzyme)
Subunits: tetramer (4 * 23678, chromosomal enzyme, 4 * 23669, mutants H196Q and H151Q, 4 * 23668, mutant H163Q, mass spectrometry)
Molecular weight: 23668 Da (4 * 23678, chromosomal enzyme, 4 * 23669, mutants H196Q and H151Q, 4 * 23668, mutant H163Q, mass spectrometry); 23669 Da (4 * 23678, chromosomal enzyme, 4 * 23669, mutants H196Q and H151Q, 4 * 23668, mutant H163Q, mass spectrometry); 23678 Da (4 * 23678, chromosomal enzyme, 4 * 23669, mutants H196Q and H151Q, 4 * 23668, mutant H163Q, mass spectrometry)
Cloning: expressed in Saccharomyces cerevisiae

Grana, X.; Perez de la Ossa, P.; Broceno, C.; Stoecker, M.; Garriga, J.; Puigdomenech, P.; Climent, F. 2,3-Bisphosphoglycerate-independent phosphoglycerate mutase is conserved among different phylogenic kingdoms (1995), Comp. Biochem. Physiol. B, 112, 287-293.
Organisms: Homo sapiens

Esteller, M.; Urena, J.; Carreras, J.; Martelly, I.; Climent, F. Thyroid hormone stimulates phosphoglycerate activity and isozyme transition in rat muscle tissues (1994), Life Sci., 54, 533-538.
Organisms: Rattus norvegicus
Source tissue: heart (in early fetal life PGAM-BB is the only isozyme present in all tissues, in myogenesis these phenotypes undergo transition to MM-type via an MB-hybrid, all isozymes are present in mature heart tissue, enzyme activity increases with administration of 3,3'-triiodo-D-thyronine to the animal); in early fetal life PGAM-BB is the only isozyme present in all tissues, in myogenesis these phenotypes undergo transition to MM-type via a MB-hybrid; muscle (in early fetal life PGAM-BB is the only isozyme present in all tissues, in myogenesis these phenotypes undergo transition to MM-type via a MB-hybrid, only MM-type isozyme is present in mature muscle tissue, enzyme activity increases with administration of 3,3'-triiodo-D-thyronine to the animals)

White, P.J.; Nairn, J.; Price, N.C.; Nimmo, H.G.; Coggins, J.R.; Hunter, I.S. Phosphoglycerate mutase from Streptomyces coelicolor A3(2): purification and characterization of the enzyme and cloning and sequence analysis of the gene (1992), J. Bacteriol., 174, 434-440.
Organisms: Streptomyces coelicolor
Substrates and products: 3-Phosphoglycerate -> 2-Phosphoglycerate
Activators (+): 2,3-diphosphoglycerate
Inhibitors (-): Sodium metavanadate
KM: 1.3 mM for 3-phosphoglycerate
Specific activity: 2880 µmol/min/mg
Localisation: soluble
Subunits: tetramer (4 * 28000, SDS-PAGE)
Molecular weight: 28000 Da (4 * 28000, SDS-PAGE); 120000 Da (gel filtration)

White, M.F.; Fothergill-Gilmore, L.A. Development of a mutagenesis, expression and purification system for yeast phosphoglycerate mutase (1992), Eur. J. Biochem., 207, 709-714.
Organisms: Saccharomyces cerevisiae
Activators (+): 2,3-diphosphoglycerate (Km: 0.0081, wild-type enzyme, Km: 0.087, H181A-mutant)
KM: 0.026 mM for 3-phosphoglycerate (H181A mutant); 0.74 mM for 3-phosphoglycerate (wild-type enzyme)
kcat: 0.078 s-1 for 3-phosphoglycerate (mutant H181A); 490 s-1 for 3-phosphoglycerate (wild-type enzyme)
Variants: H181A (His181 is substituted by Ala in site-directed mutagenesis. The resulting enzyme has a reduced activity and still requires 2,3-diphosphoglycerate. His181 seems to be important for cofactor-binding)

White, M.; Fothergill-Gilmore L.A. Mutase versus synthase: the phosphoglycerate mutase family studied by protein engineering (1990), Biochem. Soc. Trans., 18, 257.
Organisms: Saccharomyces cerevisiae
Reaction and mechanism: 2-phospho-D-glycerate = 3-phospho-D-glycerate (mechanism: after the active site His-8 is phosphorylated by the cofactor 2,3-diphosphoglycerate a substrate molecule binds. Subsequently a phospho-transfer takes place via a ping-pong-mechanism. After release of the product the enzyme remains phosphorylated and catalytically competent)
Natural substrates and products: 3-Phosphoglycerate -> ? (glycolysis/gluconeogenesis)
Substrates and products: 2-Phosphoglycerate -> 3-Phosphoglycerate; 3-Phosphoglycerate -> 2-Phosphoglycerate
Activators (+): 2,3-diphosphoglycerate (Km: 0.005, wild-type enzyme, Km: 0.003, mutant K246G, Km: 0.048, mutant S11G)
KM: 0.041 mM for 2-phosphoglycerate (wild-type enzyme); 0.06 mM for 2-phosphoglycerate (mutant K246G); 0.067 mM for 2-phosphoglycerate (mutant S11G); 0.65 mM for 3-phosphoglycerate (wild-type enzyme); 0.67 mM for 3-phosphoglycerate (mutant S11G); 0.68 mM for 3-phosphoglycerate (mutant K246G)
kcat: 2.1 s-1 for 3-phosphoglycerate (mutant S11G); 324 s-1 for 3-phosphoglycerate (mutant K246G); 384 s-1 for 3-phosphoglycerate (wild-type enzyme)
Variants: K246G (mutant enzymes in which Ser11 is replaced by Gly, i.e. S11G and Lys246 by Gly, i.e. K246G do not have significantly altered kinetic values); S11G (mutant enzymes in which Ser11 is replaced by Gly, i.e. S11G and Lys246 by Gly, i.e. K246G do not have significantly altered kinetic values)

Urena, J.M.; Egea, G.; Grana, X.; Castella, J.; Marsal, J.; Carreras, J.; Climent, F. Location of phosphoglycerate mutase in rat skeletal muscle. An immunological and biochemical study (1990), Eur. J. Cell Biol., 51, 151-156.
Organisms: Rattus norvegicus
Localisation: cytoplasm; not in mitochondria, lysosomes, or other cytoplasmic organelles; nucleus
Source tissue: muscle
Molecular weight: 60000 Da (MM-type isozyme in nucleus and cytoplasm, gel filtration)

Edwards, R.J.; Carter, N.D.; Jeffery, S.; Yates, S. Purification of human muscle phosphoglycerate mutase by fast protein liquid chromatography based on hydrophobic interactions (1989), J. Chromatogr., 490, 424-431.
Organisms: Homo sapiens
Source tissue: muscle; serum (the serum of healthy persons contains BB-type isozyme, whereas in patients with Duchenne muscular dystrophy it contains MM-type isozyme)

Batke, J.; Nazaryan, K.B.; Karapetian, N.H. Complex of brain D-phosphoglycerate mutase and gamma enolase and its reactivation by D-glycerate 2,3-bisphosphate (1988), Arch. Biochem. Biophys., 264, 510-518.
Organisms: Bos taurus
Protein: bovine
Source tissue: brain

Castella, J.; Urena, J.; Ludevid, D.; Carreras, J.; Climent, F. Immunological properties of rat phosphoglycerate mutase isozymes (1988), Biochim. Biophys. Acta, 956, 97-102.
Organisms: Rattus norvegicus
Substrates and products: 3-Phosphoglycerate -> 2-Phosphoglycerate
Source tissue: brain; muscle
Subunits: dimer (2 * 29000, SDS-PAGE, immunologically the MM-type and BB-type subunits show cross-reactivity as shown by ELISA and immunological neutralization, evidence for common antigenic determinants)
Molecular weight: 29000 Da (2 * 29000, SDS-PAGE, immunologically the MM-type and BB-type subunits show cross-reactivity as shown by ELISA and immunological neutralization, evidence for common antigenic determinants)
Purification: MM-type isozyme and M-subunit from skeletal muscle, BB-type isozyme and B-subunit from brain

Johnson, C.M.; Price, N.C. How similar are the phosphoglycerate mutases from yeast and rabbit muscle? (1987), Biochem. Soc. Trans., 15, 247-248.
Organisms: Oryctolagus cuniculus, Saccharomyces cerevisiae
Reaction and mechanism: 2-phospho-D-glycerate = 3-phospho-D-glycerate (ping-pong mechanism via a phosphorylated His-intermediate) [Saccharomyces cerevisiae, Oryctolagus cuniculus]
Activators (+): 2,3-diphosphoglycerate [Saccharomyces cerevisiae, Oryctolagus cuniculus]
Inhibitors (-): 2,3-Butanedione [Oryctolagus cuniculus, Saccharomyces cerevisiae]; diethyldicarbonate [Oryctolagus cuniculus, Saccharomyces cerevisiae]
Source tissue: muscle [Oryctolagus cuniculus]
Subunits: dimer [Oryctolagus cuniculus]
Renaturation: renatured after denaturation with guanidine-HCl [Saccharomyces cerevisiae, Oryctolagus cuniculus]

Prehu, C.; Prehu, M.O.; Kechemir, D.; Rosa, R. Purification of the M-type phosphoglyceromutase from rabbit muscle (1986), J. Chromatogr., 360, 203-210.
Organisms: Oryctolagus cuniculus
Substrates and products: 2-Phosphoglycerate -> 3-Phosphoglycerate
Specific activity: 440 µmol/min/mg
Source tissue: muscle
Purification: MM-type isozyme of muscle

Rosa, R.; Calvin, M.C.; Prehu, M.O.; Arous, N. Purification of human erythrocyte phosphoglyceromutase (1984), J. Chromatogr., 285, 203-209.
Organisms: Homo sapiens
Source tissue: erythrocyte

Kulbe, K.D.; Foellmer, H.; Fuchs, J. Simultaneous purification of glyceraldehyde-3-phosphate dehydrogenase, 3-phosphoglycerate kinase, and phosphoglycerate mutase from pig liver and muscle (1982), Methods Enzymol., 90, 498-511.
Organisms: Sus scrofa
Protein: pig
Substrates and products: 3-Phosphoglycerate -> 2-Phosphoglycerate
Specific activity: 210 µmol/min/mg
Source tissue: liver; muscle

Scopes, R.K.; Stoter, A. Purification of all glycolytic enzymes from one muscle extract (1982), Methods Enzymol., 90, 479-490.
Organisms: Oryctolagus cuniculus
Substrates and products: 2-Phosphoglycerate -> 3-Phosphoglycerate
Source tissue: muscle

Bartrons, R.; Carreras, J. Purification and characterization of phosphoglycerate mutase isozymes from pig heart (1982), Biochim. Biophys. Acta, 708, 167-177.
Organisms: Sus scrofa
Protein: pig
Substrates and products: 3-Phosphoglycerate -> 2-Phosphoglycerate
Inhibitors (-): tetrathionate (inactivation of MM-type isozyme, 50% of MB-type, BB-type not affected)
KM: 0.1 mM for 3-phosphoglycerate (MB-type and BB-type isozymes); 0.2 mM for 3-phosphoglycerate (MM-type isozyme)
Source tissue: heart
Subunits: dimer (2 * 29000, SDS-PAGE)
Molecular weight: 29000 Da (2 * 29000, SDS-PAGE); 57000 Da (gel filtration)
pH optimum: 7
pH range: 6-8 (less than 50% of maximal activity above and below)
Thermal stability: 60 °C (MM-type isozyme very stable, BB-type and MB-type are inactivated rapidly, 2,3-diphosphoglycerate protects)
Purification: MM-type, BB-type, MB-type isozymes, these enzymes also show glycerate 2,3-diphosphate synthase and glycerate 2,3-diphosphate phosphatase activity

Ikura, K.; Narita, H.; Sasaki, R.; Chiba, H. Immunochemical and enzymatic properties of bisphosphoglyceromutase/phosphatase and phosphoglyceromutase from human erythrocytes (1978), Eur. J. Biochem., 89, 23-31.
Organisms: Homo sapiens
Inhibitors (-): Trinitrobenzenesulfonate
KM: 0.22 mM for 3-phosphoglycerate
Source tissue: erythrocyte
Purification: erythrocytes, enzyme has activities of bisphosphoglyceromutase and bisphosphoglycerate phosphatase

Hill, B.; Attwood, M.M. Purification and characterization of phosphoglycerate mutase from methanol-grown Hyphomicrobium X and Pseudomonas AM1 (1976), J. Gen. Microbiol., 96, 185-193.
Organisms: Hyphomicrobium sp., Hyphomicrobium sp. X, Pseudomonas sp., Pseudomonas sp. AM1
Protein: X [Hyphomicrobium sp., Hyphomicrobium sp. X]; AM1 [Pseudomonas sp., Pseudomonas sp. AM1]
Substrates and products: 2-phospho-D-glycerate <=> 3-phospho-D-glycerate [Pseudomonas sp., Hyphomicrobium sp., Pseudomonas sp. AM1, Hyphomicrobium sp. X]; 3-phospho-D-glycerate <=> 2-phospho-D-glycerate [Pseudomonas sp., Hyphomicrobium sp., Pseudomonas sp. AM1, Hyphomicrobium sp. X]; Hydroxypyruvic acid 3-phosphate -> ? (3-7% activity) [Pseudomonas sp., Hyphomicrobium sp., Pseudomonas sp. AM1, Hyphomicrobium sp. X]; no substrates are beta-glycerol phosphate, DL-O-phosphoserine, DL-glyceric acid, 3-DL-chloroacetic acid, DL-Ser, DL-glyceraldehyde 3-phosphate [Pseudomonas sp., Hyphomicrobium sp., Pseudomonas sp. AM1, Hyphomicrobium sp. X]
Activators (+): 2,3-diphosphoglycerate (Km: 0.01 mM) [Pseudomonas sp.]; 2,3-diphosphoglycerate (Km: 0.008 mM) [Hyphomicrobium sp.]
KM: 0.37 mM for 2-phospho-D-glycerate [Pseudomonas sp.]; 0.69 mM for 2-phospho-D-glycerate [Hyphomicrobium sp.]; 3.4 mM for 3-phospho-D-glycerate [Pseudomonas sp.]; 6 mM for 3-phospho-D-glycerate [Hyphomicrobium sp.]
Specific activity: 3.22 µmol/min/mg [Hyphomicrobium sp.]; 20.03 µmol/min/mg [Pseudomonas sp.]
pH optimum: 7-7.6 [Pseudomonas sp.]; 7.3 [Hyphomicrobium sp.]
Thermal stability: 30 °C [Hyphomicrobium sp.]; 30 °C (30 min, 38% loss of activity in absence of cofactor) [Pseudomonas sp.]; 60 °C (30 min, 17% loss of activity in presence of cofactor) [Hyphomicrobium sp.]; 60 °C (30 min, 13% loss of activity in presence of cofactor) [Pseudomonas sp.]
Storage: -20°C, 10 mM sodium phosphate buffer, pH 7.0, 5 mM MgCl2, 2 mM 2-mercaptoethanol, 10% loss of activity in 1 week [Pseudomonas sp.]; -20°C, 10 mM sodium phosphate buffer, pH 7.0, 5 mM MgCl2, 2 mM 2-mercaptoethanol, 13% loss of activity in 1 week [Hyphomicrobium sp.]

Sheibley, R.H.; Hass, L.F. Isolation and partial characterization of monophosphoglycerate mutase from human erythrocytes (1976), J. Biol. Chem., 251, 6699-6704.
Organisms: Homo sapiens
Activators (+): 2,3-diphosphoglycerate (Km: 0.082 mM)
Specific activity: 515 µmol/min/mg
Source tissue: erythrocyte
Subunits: dimer (2 * 28000-28600, SDS-PAGE)
Molecular weight: 56000 Da (gel filtration)
pH optimum: 6.8
Storage: 4°C, saturated ammonium sulfate, pH 7.0, at least 1 month stable
Purification: additional activity: 2,3-diphosphoglycerate phosphatase

Hass, L.F.; Sheibley, R.H.; Kappel, W.K.; Miller, K.B. A comparison of some of the physical and chemical properties of the phosphoglycerate mutases from human erythrocytes (1976), Biochem. Biophys. Res. Commun., 72, 976-983.
Organisms: Homo sapiens
Source tissue: erythrocyte
Subunits: dimer (2 * 28000-28600, SDS-PAGE)
Molecular weight: 56000 Da (gel filtration)

Hartman, F.C.; Norton, I.L. Detection of an essential sulfhydryl group in phosphoglycerate mutase with an affinity-labeling reagent (1976), J. Biol. Chem., 251, 4565-4569.
Organisms: Oryctolagus cuniculus
Inhibitors (-): N-bromoacetylethanolamine
Source tissue: muscle

Sasaki, R.; Utsumi, S.; Sugimoto, E.; Chiba, H. Subunit structure and multifunctional properties of yeast phosphoglyceromutase (1976), Eur. J. Biochem., 66, 523-533.
Organisms: Saccharomyces cerevisiae
Inhibitors (-): Trinitrobenzenesulfonate
Specific activity: 1280 µmol/min/mg
Purification: additional activities: bisphosphoglyceromutase, 2,3-diphosphoglycerophosphatase

Grisolia, S.; Carreras, J. Phosphoglycerate mutase from yeast, chicken breast muscle, and kidney (2,3-PGA-dependent) (1975), Methods Enzymol., 42, 435-450.
Organisms: Gallus gallus, Saccharomyces cerevisiae, Sus scrofa
Protein: pig [Sus scrofa]
Source tissue: kidney [Sus scrofa]; muscle [Gallus gallus, Sus scrofa]
Thermal stability: ammonium sulfate or 2,3-diphosphoglycerate stabilizes against elevated temperatures [Gallus gallus, Sus scrofa, Saccharomyces cerevisiae]

D'Alessio, G.; Josse, J. Phosphoglycerate kinase, phosphoglyceromutase from Escherichia coli (1975), Methods Enzymol., 42, 139-144.
Organisms: Escherichia coli
Activators (+): 2,3-diphosphoglycerate
Specific activity: 124 µmol/min/mg
Molecular weight: 56300 Da (sedimentation equilibrium centrifugtion)

Sakoda, S.; Shanske, D.; DiMauro, S.; Schon, E.A. Isolation of a cDNA encoding the B isozyme of human phosphoglycerate mutase (PGAM) and characterization of the PGAM gene family (1988), J. Biol. Chem., 263, 16899-16905.
Organisms: Homo sapiens
Source tissue: brain
Cloning: isozyme PGAM-B

Shanske, S.; Sakoda, S.; Hermodson, M.A.; DiMauro, S.; Schon, E.A. Isolation of cDNA encoding the muscle-specific subunit of human phosphoglycerate mutase (1987), J. Biol. Chem., 262, 14612-14617.
Organisms: Homo sapiens
Source tissue: muscle
Cloning: isozyme PGAM-M

Crowhurst, G.S.; Dalby, A.R.; Isupov, M.N.; Campbell, J.W.; Littlechild, J.A. Structure of a phosphoglycerate mutase:3-phosphoglyceric acid complex at 1.7 A (1999), Acta Crystallogr. Sect. D, 55, 1822-1826.
Organisms: Saccharomyces cerevisiae
Protein: GPM1 (P00950)
Natural substrates and products: 2-phospho-D-glycerate <=> 3-phospho-D-glycerate
Activators (+): 2,3-bisphosphoglycerate
Crystal structure: hanging drop, 10 mg/ml ScPGM, 55% ammonium sulfate in 10 mM imidazole buffer, pH 6.8, 1 mM 3-phosphoglycerate, crystals of ScPGM complexed with 3-phosphoglycerate diffract to 1.7 A
Purification: ammonium sulfate, CM cellulose, Superose 12
Names used: ScPGM

Walter, R.A.; Nairn, J.; Duncan, D.; Price, N.C.; Kelly, S.M.; Rigden, D.J.; Fothergill-Gilmore, L.A. The role of the C-terminal region in phosphoglycerate mutase (1999), Biochem. J., 337, 89-95.
Organisms: Saccharomyces cerevisiae, Schizosaccharomyces pombe
Natural substrates and products: 2-phospho-D-glycerate <=> 3-phospho-D-glycerate [Schizosaccharomyces pombe]; 2-phospho-D-glycerate + 2,3-bisphosphoglycerate <=> 3-phospho-D-glycerate + 2,3-bisphosphoglycerate [Saccharomyces cerevisiae]
Substrates and products: 2-phospho-D-glycerate + 2,3-bisphosphoglycerate <=> 3-phospho-D-glycerate + 2,3-bisphosphoglycerate (phosphorylated PGAM also has low levels, i.e. 0.002% of mutase activity, of phosphatase activity) [Saccharomyces cerevisiae]; 3-Phosphoglycerate -> 2-Phosphoglycerate [Schizosaccharomyces pombe]
Cofactors: 2,3-bisphosphoglycerate (required to prime the reaction in an initial phosphorylation step) [Schizosaccharomyces pombe]
Activators (+): 2,3-bisphosphoglycerate [Saccharomyces cerevisiae]; 2-phosphoglycollate (18-20fold activation of phosphatase activity) [Saccharomyces cerevisiae]; 2-phosphoglycollate (2.3fold activation of phosphatase activity) [Schizosaccharomyces pombe]; 2-phosphohydroxypyruvate (30fold activation of phosphatase activity) [Saccharomyces cerevisiae]
KM: 0.22 mM for 3-phospho-D-glycerate (phosphatase activity) [Saccharomyces cerevisiae]; 0.4 mM for 3-phospho-D-glycerate (L245G mutant) [Saccharomyces cerevisiae]; 0.47 mM for 3-phospho-D-glycerate (mutase activity) [Saccharomyces cerevisiae]; 0.58 mM for 3-phosphoglycerate (mutase activity) [Schizosaccharomyces pombe]; 0.63 mM for 3-phospho-D-glycerate (L246G mutant) [Saccharomyces cerevisiae]; 1.43 mM for 3-phospho-D-glycerate (L245G/L246G double mutant) [Saccharomyces cerevisiae]
kcat: 0.0009 s-1 for 3-phospho-D-glycerate (phosphatase activity) [Saccharomyces cerevisiae]; 0.02 s-1 for 3-phospho-D-glycerate (phosphatase activity) [Schizosaccharomyces pombe]; 82 s-1 for 3-phospho-D-glycerate (mutase activity) [Schizosaccharomyces pombe]; 530 s-1 for 3-phospho-D-glycerate (mutase activity) [Saccharomyces cerevisiae]
Variants: L245G (39% of wild-type mutase activity, 111% of wild-type phosphatase activity) [Saccharomyces cerevisiae]; L245G/L246G (105% of wild-type mutase activity, 111% of wild-type phosphatase activity) [Saccharomyces cerevisiae]; L246G (98% of wild-type mutase activity, 122% of wild-type phosphatase activity) [Saccharomyces cerevisiae]
Subunits: tetramer (4 * 27000, SDS-PAGE) [Saccharomyces cerevisiae, Schizosaccharomyces pombe]
Molecular weight: 27000 Da (4 * 27000, SDS-PAGE) [Saccharomyces cerevisiae, Schizosaccharomyces pombe]
Stability: loss of 45% of mutase activity after treatment with thermolysin [Saccharomyces cerevisiae]; relatively resistant to short periods of treatment with thermolysin, both mutase and phosphatase activity decline at the same rate, approx. 40% loss of activity after 120 min treatment with thermolysin [Schizosaccharomyces pombe]
Cloning: expression in Saccharomyces cerevisiae [Saccharomyces cerevisiae]
Purification: recombinant PGAM [Schizosaccharomyces pombe]; recpmbinant PGAM [Saccharomyces cerevisiae]
Names used: PGAM [Saccharomyces cerevisiae, Schizosaccharomyces pombe]

Nairn, J.; Duncan, D.; Price, N.E.; Kelly, S.M.; Fothergill-Gilmore, L.A.; Uhrinova, S.; Barlow, P.N.; Rigden, D.J.; Price, N.C. Characterization of active-site mutants of Schizosaccharomyces pombe phosphoglycerate mutase. Elucidation of the roles of amino acids involved in substrate binding and catalysis (2000), Eur. J. Biochem., 267, 7065-7074.
Organisms: Schizosaccharomyces pombe
Natural substrates and products: 2-phospho-D-glycerate <=> 3-phospho-D-glycerate
Substrates and products: 3-Phosphoglycerate -> 2-Phosphoglycerate
Activators (+): 2,3-bisphosphoglycerate; 2-phosphoglycollate (slight activation of phosphatase activity)
KM: 0.58 mM for 3-phosphoglycerate; 1.25 mM for 3-phosphoglycerate (E93D mutant); 1.54 mM for 3-phosphoglycerate (R14Q mutant); 2.64 mM for 3-phosphoglycerate (R120Q mutant); 4.9 mM for 3-phosphoglycerate (R121Q mutant); 5.26 mM for 3-phosphoglycerate (R120Q/R121Q double mutant); 7.46 mM for 3-phosphoglycerate (R94Q mutant)
Variants: E93D (less than 1% of wild-type activity); R120Q (59% of wild-type activity); R120Q/R121Q (62% of wild-type activity); R121Q (12% of wild-type activity); R14Q (less than 1% of wild-type activity); R94Q (1% of wild-type activity); S62A (loss of activity during purification)
Cloning: expression in Saccharomyces cerevisiae

Rigden, D.J.; Walter, R.A.; Phillips, S.E.; Fothergill-Gilmore, L.A. Sulphate ions observed in the 2.12 A structure of a new crystal form of S. cerevisiae phosphoglycerate mutase provide insights into understanding the catalytic mechanism (1999), J. Mol. Biol., 286, 1507-1517.
Organisms: Saccharomyces cerevisiae
Protein: GPM1 (P00950)
Natural substrates and products: 2-phospho-D-glycerate <=> 3-phospho-D-glycerate
Activators (+): 2,3-bisphosphoglycerate
KM: 0.43 mM for 3-phospho-D-glycerate (A60S mutant); 0.47 mM for 3-phospho-D-glycerate; 0.71 mM for 3-phospho-D-glycerate (S11A mutant); 1.1 mM for 3-phospho-D-glycerate (E86Q mutant)
kcat: 4.7 s-1 for 3-phospho-D-glycerate (E86Q mutant); 20 s-1 for 3-phospho-D-glycerate (S11A mutant); 370 s-1 for 3-phospho-D-glycerate (A60S mutant); 530 s-1 for 3-phospho-D-glycerate
Variants: A60S (69% of wild-type activity); E86Q (1% of wild-type activity); S11A (4% of wild-type activity)
Crystal structure: crystal structure at 2.12 a resolution
Cloning: overexpression in Saccharomyces cerevisae
Names used: PGAM

Rigden, D.J.; Walter, R.A.; Phillips, S.E.; Fothergill-Gilmore, L.A. Polyanionic inhibitors of phosphoglycerate mutase: combined structural and biochemical analysis (1999), J. Mol. Biol., 289, 691-699.
Organisms: Saccharomyces cerevisiae, Schizosaccharomyces pombe
Protein: GPM1 (P00950) [Saccharomyces cerevisiae]
Natural substrates and products: 2-phospho-D-glycerate <=> 3-phospho-D-glycerate [Schizosaccharomyces pombe, Saccharomyces cerevisiae]
Substrates and products: 3-Phosphoglycerate -> 2-Phosphoglycerate [Schizosaccharomyces pombe]
Activators (+): 2,3-bisphosphoglycerate [Schizosaccharomyces pombe, Saccharomyces cerevisiae]
Inhibitors (-): benzene hexacarboxylate [Saccharomyces cerevisiae, Schizosaccharomyces pombe]; benzene-1,2,3-tricarboxylate [Saccharomyces cerevisiae, Schizosaccharomyces pombe]; benzene-1,2,4,5-tetracarboxylate [Saccharomyces cerevisiae, Schizosaccharomyces pombe]; benzene-1,2,4-tricarboxylate [Saccharomyces cerevisiae, Schizosaccharomyces pombe]; benzene-1,3,5-tricarboxylate [Saccharomyces cerevisiae, Schizosaccharomyces pombe]; Inositol hexakisphosphate [Saccharomyces cerevisiae, Schizosaccharomyces pombe]
Ki: 0.004 mM for Inositol hexakisphosphate [Saccharomyces cerevisiae]; 0.006 mM for benzene hexacarboxylate [Saccharomyces cerevisiae]; 0.013 mM for benzene-1,2,4,5-tetracarboxylate [Saccharomyces cerevisiae]; 0.021 mM for benzene-1,2,4-tricarboxylate [Saccharomyces cerevisiae]; 0.022 mM for benzene hexacarboxylate [Schizosaccharomyces pombe]; 0.023 mM for benzene-1,2,3-tricarboxylate [Saccharomyces cerevisiae]; 0.024 mM for benzene-1,3,5-tricarboxylate [Saccharomyces cerevisiae]; 0.035 mM for Inositol hexakisphosphate [Schizosaccharomyces pombe]; 0.053 mM for benzene-1,3,5-tricarboxylate [Schizosaccharomyces pombe]; 0.055 mM for benzene-1,2,4,5-tetracarboxylate [Schizosaccharomyces pombe]; 0.062 mM for benzene-1,2,4-tricarboxylate [Schizosaccharomyces pombe]; 0.067 mM for benzene-1,2,3-tricarboxylate [Schizosaccharomyces pombe]
KM: 0.56 mM for 3-phosphoglycerate [Saccharomyces cerevisiae]; 0.58 mM for 3-phosphoglycerate [Schizosaccharomyces pombe]
kcat: 82 s-1 for 3-phospho-D-glycerate [Schizosaccharomyces pombe]; 530 s-1 for 3-phosphoglycerate [Saccharomyces cerevisiae]
Stability: little effect of the protease thermolysin on enzyme activity [Schizosaccharomyces pombe]
Crystal structure: crystallization of PGAM complexed with inositol hexakisphosphate and benzene hexacarboxylate, crystal structures at 2.5-2.8 A resolution [Saccharomyces cerevisiae]
Names used: PGAM [Schizosaccharomyces pombe, Saccharomyces cerevisiae]

Uhrinova, S.; Uhrin, D.; Nairn, J.; Price, N.C.; Fothergill-Gilmore, L.A.; Barlow, P.N. Solution structure and dynamics of an open beta-sheet, glycolytic enzyme, monomeric 23.7 kDa phosphoglycerate mutase from Schizosaccharomyces pombe (2001), J. Mol. Biol., 306, 275-290.
Organisms: Schizosaccharomyces pombe
Protein: gpm1 (P36623)
Natural substrates and products: 2-phospho-D-glycerate <=> 3-phospho-D-glycerate
Variants: E93D (3D structure in solution obtained with NMR)
Subunits: monomer (1 * 23700)
Molecular weight: 23700 Da (1 * 23700)
Cloning: expression in Saccharomyces cerevisiae
Names used: PGAM

Bond, C.S.; White, M.F.; Hunter, W.N. Mechanistic implications for Escherichia coli cofactor-dependent phosphoglycerate mutase based on the high-resolution crystal structure of a vanadate complex (2002), J. Mol. Biol., 316, 1071-1081.
Organisms: Escherichia coli
Natural substrates and products: 2-Phosphoglycerate <=> 3-Phosphoglycerate
Activators (+): 2,3-bisphosphoglycerate
Subunits: dimer (crystal structure)
Crystal structure: crystals of phosphohistidine activated dPGM are grown from hanging drops from a protein solution containing 15 mg/ml dPGM in 20 mM Tris-HCl, pH 8.0, with 100 mM NaCl and a reservoir comprising 100 mM Tris-HCl, pH 8.75, 200 mM Li2SO4 and 20% polyethylene glycol 4000, crystals diffrakt to 1.25 A resolution
Purification: recombinant dPGM
Names used: cofactor-dependent phosphoglycerate mutase; DPGM